Organism: Homo sapiens
Source: PhosphoSitePlus regulatory sites

Modified sites with a known effect (4):
- T180 phosphorylation: EFKNIFGtPEFVAPE | domain Pkinase | function: enzymatic activity, induced | PMID 15611134
- T225 phosphorylation: LGETKQEtLTNISAV | domain Pkinase | function: enzymatic activity, induced | PMID 15611134
- T265 phosphorylation: KDPKRRMtIAQSLEH | domain Pkinase | function: phosphorylation; enzymatic activity, induced | process: cell cycle regulation; cytoskeletal reorganization | note: MRLC phosphorylation | PMID 15611134; 17158456; 31693874
- T299 phosphorylation: PERRRLKtTRLKEYT | function: intracellular localization | PMID 15611134; 20854903

Protein: DAPK3 (death associated protein kinase 3)
Protein type: EC 2.7.11.1; KINASE; Kinase, protein; Protein kinase, CAMK; Protein kinase, Ser/Thr (non-receptor); Tumor suppressor
UniProt: O43293
